Pathway figure: Impact of intracellular innate immune receptors on immunometabolism
Paper: Impact of intracellular innate immune receptors on immunometabolism. Wei-Chun Chou, et al. Cell Mol Immunol. 2022 Mar;19(3):337-351. PMC8891342, F1
Possible Homo sapiens genes, matched automatically to the figure's text: HK3, HK2, HK1, GPI, ALDOB, ALDOA, PFKFB3, GAPDH, CPT2

Caption: Glycolysis (light green box) supports the anabolic demands of activated immune cells. Upon immune activation, glycolysis shifts pyruvate toward lactate production instead of feeding the TCA cycle. Accumulation of the TCA intermediate succinate promotes glycolysis via HIF-1α stabilization. In addition, the accumulated citrate serves as a precursor for the anti-inflammatory metabolite itaconate. Glycolysis also fuels the pentose phosphate pathway (PPP) to generate nucleotides, amino acids, and NADPH, which is used with citrate for fatty acid synthesis. Oxidized fatty acids drive mitochondrial oxidative metabolism, which is more prominent in tolerogenic immune cells than in other cells
